gastric intrinsic factor
KEGG ortholog K14615
Symbol: CBLIF, GIF, IF

Pathways:
Vitamin digestion and absorption (map04977)
Cobalamin transport and metabolism (map04980)

Diseases:
Vitamin B12 deficiency anaemia (H01277)

Genes in model organisms:
Homo sapiens (human): CBLIF
Mus musculus (house mouse): Cblif
Rattus norvegicus (rat): Cblif

Cross-references:
GO: 0031419

References:
Hewitt JE et al. Human gastric intrinsic factor: characterization of cDNA and genomic clones and localization to human chromosome 11. Genomics 10:432-40 (1991) PMID:2071148
Seetharam B and Yammani RR. Cobalamin transport proteins and their cell-surface receptors. Expert Rev Mol Med 5:1-18 (2003) doi:10.1017/S1462399403006422
Green R. Ins and outs of cellular cobalamin transport. Blood 115:1476-7 (2010) doi:10.1182/blood-2009-12-254037
